Ortholog: Dependoparvovirus replication protein
KEGG ortholog K21240
Symbol: Rep
